Ortholog: energy-converting hydrogenase A subunit K
KEGG ortholog K14102
Symbol: ehaK
